# Putative hydroxylase (SCATT_p09090, UniProt F8JND5)

Organism: not recorded

## Reactions catalysed
2,3-Dihydrothienamycin + Oxoglutaric acid + Oxygen <=> Thienamycin + Succinic acid + Carbon dioxide + Water
Epithienamycin F + Oxoglutaric acid + Oxygen <=>  Epithienamycin E  + Succinic acid + Carbon dioxide + Water
 Epithienamycin E  + Oxoglutaric acid + Oxygen <=> MM 4550 + Succinic acid + Carbon dioxide